EC 2.6.1.57: aromatic-amino-acid transaminase (BRENDA) (part 1 of 4)
Reaction: an aromatic amino acid + 2-oxoglutarate = an aromatic oxo acid + L-glutamate
Class: Transferases > Transferring nitrogenous groups > Transaminases
Synonyms: AAT, AAT I-III, AAT1, aminotransferase, aromatic amino acid, ArAT, ArAT-I, ArAT-ITL, ArATPf, ArATPh, Aro8, ARO9, AroAT II, AroATEs, arom. amino acid transferase, arom.-amino-acid transaminase, aromatic amino acid aminotransferase, aromatic amino acid transaminase, aromatic amino transferase I, aromatic aminotransferase, aromatic aminotransferase AT-1, aromatic aminotransferase AT-2, aromatic aminotransferase II, aromatic L-amino acid transaminase, AT-1, AT-2, AT-IA, At1g80360, eAroATEs, F5I6.11, hisC1, indole severe sensitive 1, ISS1, More, pdArAT, pdAroAT, phhC, TyrB-2, VAT1, Yer152
BRENDA pathways: (S)-reticuline biosynthesis; C4 and CAM-carbon fixation; aspartate and asparagine metabolism; cysteine metabolism; glutamate and glutamine metabolism; histidine metabolism; leucine metabolism; lysine metabolism; methionine metabolism; phenylalanine metabolism; tryptophan metabolism; tyrosine metabolism
KEGG pathways: Alanine, aspartate and glutamate metabolism; Biosynthesis of secondary metabolites; Carbon fixation in photosynthetic organisms; Cysteine and methionine metabolism; Glucosinolate biosynthesis; Histidine metabolism; Isoquinoline alkaloid biosynthesis; Lysine biosynthesis; Lysine degradation; Microbial metabolism in diverse environments; Novobiocin biosynthesis; Phenylalanine metabolism; Phenylalanine, tyrosine and tryptophan biosynthesis; Tropane, piperidine and pyridine alkaloid biosynthesis; Tryptophan metabolism; Tyrosine metabolism; Ubiquinone and other terpenoid-quinone biosynthesis; Valine, leucine and isoleucine biosynthesis; Valine, leucine and isoleucine degradation
MetaCyc pathways: (S)-reticuline biosynthesis I; 3-(4-hydroxyphenyl)pyruvate biosynthesis; 3-(imidazol-5-yl)lactate salvage; 4-hydroxybenzoate biosynthesis I (eukaryotes); C4 photosynthetic carbon assimilation cycle, NAD-ME type; C4 photosynthetic carbon assimilation cycle, PEPCK type; L-asparagine degradation III (mammalian); L-aspartate biosynthesis; L-aspartate degradation I; L-cysteine degradation III; L-glutamate degradation II; L-histidine degradation IV; L-homophenylalanine biosynthesis; L-leucine biosynthesis; L-leucine degradation I; L-leucine degradation III; L-leucine degradation IV (reductive Stickland reaction); L-leucine degradation V (oxidative Stickland reaction); L-lysine biosynthesis IV; L-lysine biosynthesis V; L-lysine degradation II (L-pipecolate pathway); L-lysine degradation V; L-lysine degradation XI; L-methionine degradation III; L-phenylalanine biosynthesis I; L-phenylalanine biosynthesis II; L-phenylalanine biosynthesis III (cytosolic, plants); L-phenylalanine degradation II (anaerobic); L-phenylalanine degradation III; L-phenylalanine degradation IV (mammalian, via side chain); L-phenylalanine degradation VI (reductive Stickland reaction); L-tryptophan degradation IV (via indole-3-lactate); L-tryptophan degradation VIII (to tryptophol); L-tryptophan degradation XIII (reductive Stickland reaction); L-tyrosine biosynthesis I; L-tyrosine biosynthesis II; L-tyrosine biosynthesis III; L-tyrosine degradation I; L-tyrosine degradation II; L-tyrosine degradation III; L-tyrosine degradation IV (to 4-methylphenol); L-tyrosine degradation V (reductive Stickland reaction); TCA cycle VIII (Chlamydia); anaerobic energy metabolism (invertebrates, cytosol); atromentin biosynthesis; chloramphenicol biosynthesis; indole-3-acetate biosynthesis I; indole-3-acetate biosynthesis II; indole-3-acetate biosynthesis VI (bacteria); indolmycin biosynthesis; malate/L-aspartate shuttle pathway; odd iso-branched-chain fatty acid biosynthesis; rosmarinic acid biosynthesis I; terrequinone A biosynthesis; tropane alkaloids biosynthesis

Protein:
- Escherichia coli, Methanococcus aeolicus, Pyrococcus furiosus, Brevibacterium linens, Brevibacterium linens 47, Corynebacterium ammoniagenes, Candida maltosa, Bacillus subtilis, Crithidia fasciculata, Mus musculus, Trypanosoma brucei, Pyrococcus horikoshii, Lactococcus lactis, Bacillus sp. (in: Bacteria), Bacillus sp. (in: Bacteria) T30, Enterobacter sp., Enterobacter sp. BK2K-1, Pantoea agglomerans, Pantoea dispersa, Pantoea dispersa GPK, Streptococcus mutans, Streptococcus mutans ATCC 700610, Streptococcus mutans UA159, Cupriavidus necator, Shimwellia blattae, Shimwellia blattae ATCC 33430, Aspergillus fumigatus [Mavrides 1975, Mavrides 1987, Powell 1978, Andreotti 1994, Lee 1985, Hayashi 1993, Kuramitsu 1985, Fazel 1979, Bode 1984, Weigent 1976, Xing 1974, Iwasaki 1994, Hayashi 1996, Berger 1996, Islam 2000, Matsui 2000, Chambellon 2003, Rijnen 2003, Cho 2006b, Fadnavis 2006, Sergeeva 2007, Andreotti 1995, Kulkarni 2013, Cong 2019, Andreessen 2017]
- further papers [Dindo 2018]
- 2 isoforms; Azospirillum brasilense [Pedraza 2004]
- 3 isoforms; Pseudomonas stutzeri, Pseudomonas stutzeri A15 [Pedraza 2004]
- BK2K-1; Enterobacter sp., Enterobacter sp. BK2K-1 [Cho 2003, Cho 2006a]
- and other Gluconacetobacter strains, 1 isoform; Gluconacetobacter diazotrophicus [Pedraza 2004]
- aromatic amino acid-pyruvate transaminase and aromatic amino acid-2-oxoglutarate transaminase; Rattus norvegicus [Nakamura 1973]
- aromatic aminotransferase AT-1; aromatic aminotransferase AT-2; Pseudomonas aeruginosa [Whitaker 1982]
- aromatic aminotransferase I; Klebsiella aerogenes [Paris 1981]
- aromatic aminotransferase II; Pyrococcus furiosus [Ward 2002]
- aromatic aminotransferases I and II; Thermococcus litoralis [Andreotti 1994]
- biovar trifolii; Rhizobium leguminosarum [Perez-Galdona 1992]
- gramicidin S-producing; Brevibacillus brevis [Kanda 1987]
- isoenzymes AT-I and AT-II; Corynebacterium glutamicum, [Brevibacterium] flavum [Fazel 1979]
- isoforms A and B2, major form is B2; Bacillus subtilis [Mavrides 1978]
- lactis S3; Lactococcus lactis [Gao 1998]
- mung bean; Vigna radiata [Simpson 1997]
- rhizosphere microorganism, strain UAP 14, aromatic amino acid transaminase AAT1, predominant isoform; Azospirillum brasilense [Soto-Urzua 1996]
- strains CB 60 and CB 6; Flavobacterium sp. [Beschle 1982]
- vitamin B6-deficient strain; Rattus norvegicus [Noguchi 1987]
- ARO8 (A0A1D8PG20); Candida albicans, Candida albicans ATCC MYA-2876 [Rzad 2015]
- ARO8 (A0A1D8PG20), ARO9 (A0A1D8PMC5), CAALFM_C600210WA;orf19.8771 (A0A1D8PPA8); Candida albicans, Candida albicans ATCC MYA-2876 [Rzad 2018]
- ARO8 (P53090); Saccharomyces cerevisiae [Romagnoli 2015]
- ARO9 (P38840); Saccharomyces cerevisiae [Chen 2009]
- ARO9 (P38840), ARO8 (P53090) (ARO9 (P38840): ARO 9 gene encoding aromatic aminotransferase II, expression is induced when aromaticc amino acids are present in the growth medium; ARO8 (P53090): ARO 8 gene encoding aromatic aminotransferase I); Saccharomyces cerevisiae [Iraqui 1998]
- H7CE71; Rosa hybrid cultivar [Hirata 2012]
- hisC (F5CC66); Azospirillum brasilense, Azospirillum brasilense Sp7 [Castro-Guerrero 2012]
- ISS1 (Q9C969); Arabidopsis thaliana [Pieck 2015]
- M1PYS0, M1Q842; Pseudomonas putida [Szkop 2013]
- PH1371 (O59096); Pyrococcus horikoshii, Pyrococcus horikoshii OT-3 [Ura 2001]
- Q9RAT0 (strain cremoris); Lactococcus lactis [Rijnen 1999]
- tyrB (P04693); Escherichia coli, Escherichia coli MG1655 [Andreessen 2017]
- tyrB (P95468); Paracoccus denitrificans, Paracoccus denitrificans Pd1222 [Oue 1997, Okamoto 1998, Okamoto 1999, Andreessen 2017]

Reaction and mechanism:
- an aromatic amino acid + 2-oxoglutarate = an aromatic oxo acid + L-glutamate (ping pong mechanism); Bacillus subtilis [Weigent 1976]
- an aromatic amino acid + 2-oxoglutarate = an aromatic oxo acid + L-glutamate (ping-pong bi-bi mechanism); Flavobacterium sp. [Beschle 1982]
- an aromatic amino acid + 2-oxoglutarate = an aromatic oxo acid + L-glutamate (ping-pong mechanism); Escherichia coli [Powell 1978]
- an aromatic amino acid + 2-oxoglutarate = an aromatic oxo acid + L-glutamate (proposed reaction mechanism with aspartate and phenylalanine); Escherichia coli [Islam 2000]
- an aromatic amino acid + 2-oxoglutarate = an aromatic oxo acid + L-glutamate (the mechanism of the transamination reaction of aminotransferases is a ping-pong bi-bi mechanism, in which two half-reactions are required to complete one catalytic cycle, consequently transferring the alpha-amino group from an amino acid to an 2-oxo acid); Streptococcus mutans [Cong 2019]
- an aromatic amino acid + 2-oxoglutarate = an aromatic oxo acid + L-glutamate (two-step mechanism with a pyridoxamine intermediate); Thermococcus litoralis [Andreotti 1994]

Natural substrates and products:
- ARO9 catalyzes the transamination step of the catabolism of aromatic amino acids, mainly tryptophan; Saccharomyces cerevisiae [Chen 2009]
- amino acid aminotransferase catalyzes the first step in the Trp-dependent synthetic pathway. The specific activity of aromatic amino acid aminotransferase is correlated with the concentration of indole-3-acetic acid produced in the presence of Trp but not when Tyr, Phe or Asp is used as a sole nitrogen source; Pantoea agglomerans [Sergeeva 2007]
- major role of enzyme and of branched chain amino acid transaminase for growth of Lactococcus lactis in milk by degrading intracellular excess isoleucine, enzymes are regulated by nutritional factors; Lactococcus lactis [Chambellon 2003]
- role of enzyme AT-2 in L-Phe and L-Tyr biosynthesis; Pseudomonas aeruginosa [Whitaker 1982]
- the enzyme AT-1 must primarily be engaged in L-aspartate and L-glutamate synthesis; Pseudomonas aeruginosa [Whitaker 1982]
- 2-oxoglutarate + L-phenylalanine <=> L-glutamate + phenylpyruvate; Candida albicans, Candida albicans ATCC MYA-2876 [Rzad 2018]
- 2-oxoglutarate + L-tryptophan <=> L-glutamate + 3-indole-2-oxopropanoate; Candida albicans, Candida albicans ATCC MYA-2876 [Rzad 2018]
- 2-oxoglutarate + L-tyrosine <=> L-glutamate + 4-hydroxyphenylpyruvate; Candida albicans, Candida albicans ATCC MYA-2876 [Rzad 2018]
- alpha-aminoadipate + 2-oxoglutarate <=> 2-oxoadipate + L-glutamate; Candida albicans, Candida albicans ATCC MYA-2876 [Rzad 2018]
- alpha-ketomethiobutyrate + phenylalanine -> methionine + phenylpyruvate (best amino donor); Trypanosoma brucei, Crithidia fasciculata [Berger 1996]
- alpha-ketomethiobutyrate + tryptophan -> methionine + indolepyruvate; Trypanosoma brucei, Crithidia fasciculata [Berger 1996]
- alpha-ketomethiobutyrate + tyrosine -> methionine + hydroxyphenylpyruvate (probably involved in the recycling of methionine after the synthesis of polyamines); Trypanosoma brucei, Crithidia fasciculata [Berger 1996]
- an aromatic amino acid + 2-oxoglutarate <=> an aromatic oxo acid + L-glutamate; Aspergillus fumigatus [Dindo 2018]
- L-aspartate + 2-oxoglutarate -> oxaloacetate + L-glutamate; Cupriavidus necator, Shimwellia blattae, Paracoccus denitrificans, Escherichia coli, Escherichia coli MG1655, Shimwellia blattae ATCC 33430, Paracoccus denitrificans Pd1222 [Andreessen 2017]
- L-phenylalanine + 2-oxoglutarate -> phenylpyruvate + L-glutamate; Pyrococcus furiosus, Methanococcus aeolicus [Andreotti 1994, Xing 1974]
- L-phenylalanine + 2-oxoglutarate -> phenylpyruvate + L-glutamate (AroAT I and II may be involved in amino acid degradation); Pyrococcus furiosus [Ward 2002]
- L-phenylalanine + 2-oxoglutarate -> phenylpyruvate + L-glutamate (enzyme may be involved in the degradation of amino acids to aroma compounds); Lactococcus lactis [Rijnen 1999]
- L-phenylalanine + 2-oxoglutarate -> phenylpyruvate + L-glutamate (may play a catabolic role in proteolysis, generation of glutamate); Thermococcus litoralis [Andreotti 1994]
- L-phenylalanine + 2-oxoglutarate -> phenylpyruvate + L-glutamate (probably key enzyme for utilization of aromatic amino acids as sole nitrogen source in Brevibacterium linens 47); Brevibacterium linens, Brevibacterium linens 47 [Lee 1985]
- L-tryptophan + 2-oxoglutarate -> 3-indole-2-oxopropanoate + L-glutamate; Methanococcus aeolicus [Xing 1974]
- L-tyrosine + 2-oxoglutarate -> p-hydroxyphenylpyruvate + L-glutamate; Methanococcus aeolicus [Xing 1974]

Substrates and products:
- 2-oxoglutaric acid is the preferred amino acceptor rather than oxaloacetic acid. Enzyme shows the highest activity toward L-phenylalanine in comparison with L-tryptophan, L-tyrosine, D-phenylalanine, glycine, and L-alanine, and shows 9.7fold higher activity with L-phenylalanine rather than phenylpyruvate as a substrate; Rosa hybrid cultivar [Hirata 2012]
- AroH behaves as an aromatic amino acid aminotransferase, but also accepts L-kynurenine and alpha-aminoadipate as amino donors; Aspergillus fumigatus [Dindo 2018]
- enzyme displays aromatic and alpha-aminoadipate aminotransferase activity, ECs 2.4.1.39 and 2.4.1.57; Candida albicans, Candida albicans ATCC MYA-2876 [Rzad 2015]
- no activity with L-histidine; Candida albicans, Candida albicans ATCC MYA-2876 [Rzad 2018]
- 2,4-dioxo-4-phenylbutyric acid + L-Asp -> (2S)-2-amino-4-oxo-4-phenylbutyric acid + oxaloacetate; Enterobacter sp., Enterobacter sp. BK2K-1 [Fadnavis 2006]
- 2-amino-3-phenylpropanol + 2-oxoglutarate -> 2-oxo-3-phenylpropanol + L-glutamate (aromatic aminotransferase from strain CB 6); Flavobacterium sp. [Beschle 1982]
- 2-oxo-4-phenylbut-3-enoic acid + L-Asp -> (3E,2S)-2-amino-4-phenylbutenoic acid + oxaloacetate; Enterobacter sp., Enterobacter sp. BK2K-1 [Fadnavis 2006]
- 2-oxo-4-phenylbutyrate + L-Asp -> 2-amino-4-phenylbutyrate + oxaloacetate; Enterobacter sp., Enterobacter sp. BK2K-1 [Cho 2006a]
- 2-oxo-4-phenylbutyrate + L-Glu -> 2-amino-4-phenylbutyrate + 2-oxoglutarate; Enterobacter sp., Enterobacter sp. BK2K-1 [Cho 2006a]
- 2-oxo-4-phenylbutyrate + L-Phe -> 2-amino-4-phenylbutyrate + phenylpyruvate; Enterobacter sp., Enterobacter sp. BK2K-1 [Cho 2006a]
- 2-oxo-4-phenylbutyric acid + L-aspartate -> L-homophenylalanine + oxaloacetate (product: 99% enantiomeric excess of L-homophenylalanine); Enterobacter sp., Enterobacter sp. BK2K-1 [Cho 2003]
- 2-oxoadipate + L-glutamate <=> alpha-aminoadipate + 2-oxoglutarate; Candida albicans [Rzad 2018]
- 2-oxoglutarate + Asp -> L-glutamate + 2-oxosuccinic acid (aromatic aminotransferase AT-1); Pseudomonas aeruginosa [Whitaker 1982]
- 2-oxoglutarate + Asp -> L-glutamate + 2-oxosuccinic acid (aromatic aminotransferase AT-2); Pseudomonas aeruginosa [Whitaker 1982]
- 2-oxoglutarate + Glu -> Glu + 2-oxoglutarate (aromatic aminotransferase AT-1); Pseudomonas aeruginosa [Whitaker 1982]
- 2-oxoglutarate + Glu -> Glu + 2-oxoglutarate (aromatic aminotransferase AT-2); Pseudomonas aeruginosa [Whitaker 1982]
- 2-oxoglutarate + L-histidine <=> L-glutamate + 3-(1H-imidazol-4-yl)-2-oxopropanoate; Candida albicans [Rzad 2018]
- 2-oxoglutarate + L-Phe -> L-Glu + phenylpyruvate (aromatic aminotransferase AT-1); Pseudomonas aeruginosa [Whitaker 1982]
- 2-oxoglutarate + L-Phe -> L-Glu + phenylpyruvate (aromatic aminotransferase AT-2); Pseudomonas aeruginosa [Whitaker 1982]
- 2-oxoglutarate + L-phenylalanine -> L-glutamate + phenylpyruvate; Pantoea dispersa, Pantoea dispersa GPK [Kulkarni 2013]
- 2-oxoglutarate + L-phenylalanine <=> L-glutamate + phenylpyruvate; Aspergillus fumigatus [Dindo 2018]
- 2-oxoglutarate + L-tryptophan -> L-glutamate + indolepyruvate (best substrates, enzyme is highly specific for Trp and 2-oxoglutarate as amino group donor and acceptor, respectively); Pantoea dispersa, Pantoea dispersa GPK [Kulkarni 2013]
- 2-oxoglutarate + L-tryptophan <=> L-glutamate + 3-indole-2-oxopropanoate; Aspergillus fumigatus [Dindo 2018]
- 2-oxoglutarate + L-tyrosine <=> L-glutamate + 4-hydroxyphenylpyruvate; Aspergillus fumigatus [Dindo 2018]
- 2-oxoglutarate + Trp -> L-glutamate + 3-indole-2-oxopropanoate (Trp, at 2.5 mM, 37.2% of the amine donor activity of Phe. 2-Oxoglutarate, at 0.25 mM 19% of the amine acceptor activity of phenylpyruvate); Pseudomonas putida [Szkop 2013]
- 2-oxoglutarate + Trp -> L-glutamate + 3-indole-2-oxopropanoate (at 2.5 mM, 69% of the amine donor activity of Phe); Pseudomonas putida [Szkop 2013]
- 2-oxoglutarate + Tyr -> L-glutamate + 4-hydroxyphenylpyruvate (aromatic aminotransferase AT-1); Pseudomonas aeruginosa [Whitaker 1982]
- 2-oxoglutarate + Tyr -> L-glutamate + 4-hydroxyphenylpyruvate (aromatic aminotransferase AT-2); Pseudomonas aeruginosa [Whitaker 1982]
- 3-iodo-L-tyrosine + 2-oxoglutarate -> 3-(3-iodophenyl)-2-oxopropanoate + L-glutamate; Escherichia coli [Mavrides 1987]
- 3-iodo-L-tyrosine + oxaloacetate -> 3-(3-iodophenyl)-2-oxopropanoate + L-aspartate; Escherichia coli [Mavrides 1987]
- 4-hydroxyphenylpyruvate + Asp -> Tyr + 2-oxosuccinate (aromatic aminotransferase AT-1); Pseudomonas aeruginosa [Whitaker 1982]
- 4-hydroxyphenylpyruvate + Asp -> Tyr + 2-oxosuccinate (aromatic aminotransferase AT-2); Pseudomonas aeruginosa [Whitaker 1982]
- 4-hydroxyphenylpyruvate + Glu -> Tyr + 2-oxoglutarate (aromatic aminotransferase AT-1); Pseudomonas aeruginosa [Whitaker 1982]
- 4-hydroxyphenylpyruvate + Glu -> Tyr + 2-oxoglutarate (aromatic aminotransferase AT-2); Pseudomonas aeruginosa [Whitaker 1982]
- 4-hydroxyphenylpyruvate + L-glutamate -> L-tyrosine + 2-oxoglutarate; Bacillus subtilis, Candida albicans [Mavrides 1978, Rzad 2015]
- 4-hydroxyphenylpyruvate + L-tryptophan -> L-tyrosine + 3-indole-2-oxopropanoate; [Brevibacterium] flavum, Corynebacterium glutamicum, Corynebacterium ammoniagenes [Fazel 1979]
- 4-hydroxyphenylpyruvate + Phe -> tyr + phenylpyruvate (Phe, best amine donor. 4-hydroxyphenylpyruvate, at 0.25 mM 83% of the amine acceptor activity of phenylpyruvate); Pseudomonas putida [Szkop 2013]
- 4-hydroxyphenylpyruvate + Phe -> tyr + phenylpyruvate (Phe, best amine donor. 4-hydroxyphenylpyruvate, at 0.25 mM 99% of the amine acceptor activity of phenylpyruvate); Pseudomonas putida [Szkop 2013]
- 4-hydroxyphenylpyruvate + Phe -> tyr + phenylpyruvate (aromatic aminotransferase AT-1); Pseudomonas aeruginosa [Whitaker 1982]
- 4-hydroxyphenylpyruvate + Phe -> tyr + phenylpyruvate (aromatic aminotransferase AT-2); Pseudomonas aeruginosa [Whitaker 1982]
- 4-hydroxyphenylpyruvate + Tyr -> Tyr + 4-hydroxyphenylpyruvate (aromatic aminotransferase AT-1); Pseudomonas aeruginosa [Whitaker 1982]
- 4-hydroxyphenylpyruvate + Tyr -> Tyr + 4-hydroxyphenylpyruvate (aromatic aminotransferase AT-2); Pseudomonas aeruginosa [Whitaker 1982]
- 5-hydroxytryptophan + 2-oxoglutarate -> 3-(5-hydroxyindole)-2-oxopropanoate + L-glutamate (19.5% of the activity with phenylalanine); Rattus norvegicus [Noguchi 1987]
- alpha-aminoadipate + 2-oxoglutarate <=> 2-oxoadipate + L-glutamate; Aspergillus fumigatus [Dindo 2018]
- alpha-aminoadipate + L-glutamate <=> 2-oxoglutarate + ?; Aspergillus fumigatus [Dindo 2018]
- alpha-ketomethiobutyrate + L-glutamine -> 2-oxoglutaramide + L-methionine (18% of activity with phenylalanine); Trypanosoma brucei [Berger 1996]
- alpha-ketomethiobutyrate + L-glutamine -> 2-oxoglutaramide + L-methionine (36% of activity with phenylalanine); Crithidia fasciculata [Berger 1996]
- alpha-ketomethiobutyrate + L-glutamine -> 2-oxoglutaramide + L-methionine (best amino donor); Mus musculus [Berger 1996]
- alpha-ketomethiobutyrate + L-phenylalanine -> L-methionine + phenylpyruvate; Mus musculus [Berger 1996]
- alpha-ketomethiobutyrate + L-phenylalanine -> L-methionine + phenylpyruvate (best amino donor); Trypanosoma brucei, Crithidia fasciculata [Berger 1996]
- alpha-ketomethiobutyrate + L-tryptophan -> L-methionine + indolepyruvate; Mus musculus, Trypanosoma brucei, Crithidia fasciculata [Berger 1996]
- alpha-ketomethiobutyrate + L-tyrosine -> L-methionine + hydroxyphenylpyruvate; Mus musculus, Trypanosoma brucei, Crithidia fasciculata [Berger 1996]
- an aromatic amino acid + 2-oxoglutarate -> an aromatic oxo acid + L-glutamate; Streptococcus mutans, Streptococcus mutans ATCC 700610, Streptococcus mutans UA159 [Cong 2019]
- arginine + alpha-ketomethiobutyrate -> ? + methionine; Crithidia fasciculata [Berger 1996]
- aspartate + 2-oxoglutarate -> oxaloacetate + L-glutamate; Brevibacterium linens [Lee 1985]
- aspartate + 2-oxoglutarate -> oxaloacetate + L-glutamate (3.1% of the activity with phenylalanine); Brevibacillus brevis [Kanda 1987]
- aspartate + 2-oxoglutarate <=> oxaloacetate + L-glutamate; Escherichia coli [Powell 1978, Hayashi 1993, Iwasaki 1994, Hayashi 1996]
- aspartate + 2-oxoglutarate <=> oxaloacetate + L-glutamate (weak activity); Escherichia coli [Mavrides 1987]
- aspartate + 3-phenylpyruvate <=> oxaloacetate + L-phenylalanine; Paracoccus denitrificans [Oue 1997]
- diphenylpyruvate + L-phenylalanine -> L-diphenylalanine + phenylpyruvate (Y66L AroATEs produces enantiomerically pure L-diphenylalanine with 23% conversion yield for 10 h, whereas Y66A, Y66V, and Y66F AroATEs are not able to catalyze the transamination reaction. The Y66F and Y66L AroATEs show amino donor specificity toward L-phenylalanine with 42% and 38% enzymatic activity of the wild-type AroATEs, respectively. The forward half-reaction between L-phenylalanine and PLP is observed with the mutant enzymes Y66F and Y66L AroATEs. The backward half-reaction between diphenylpyruvate and PMP enzyme is only detected with Y66L AroATEs); Enterobacter sp., Enterobacter sp. BK2K-1 [Cho 2006a]
- L-5-fluorotryptophan + 2-oxoglutarate -> 3-indole-2-oxopropanoate + L-glutamate; Azospirillum brasilense [Soto-Urzua 1996]
- L-5-methyltryptophan + 2-oxoglutarate -> 3-indole-2-oxopropanoate + L-glutamate; Azospirillum brasilense [Soto-Urzua 1996]
- L-alanine + alpha-ketomethiobutyrate -> pyruvate + L-methionine; Trypanosoma brucei, Crithidia fasciculata [Berger 1996]
- L-arogenate + indolepyruvate -> L-tryptophan + 3-(1-carboxy-4-hydroxycyclohexa-2,5-dienyl)2-oxopropanoate; Candida maltosa [Bode 1984]
- L-aspartate + 2-oxoglutarate <=> oxaloacetate + L-glutamate; Paracoccus denitrificans [Oue 1997]
- L-aspartate + 3-(4-hydroxyphenyl)pyruvate <=> L-tyrosine + oxaloacetate; Paracoccus denitrificans [Oue 1997]
- L-aspartate + alpha-ketomethiobutyrate -> oxaloacetate + L-methionine; Trypanosoma brucei, Crithidia fasciculata [Berger 1996]
- L-cysteine + 2-oxoglutarate -> 3-mercaptopyruvate + L-glutamate; Cupriavidus necator, Shimwellia blattae, Paracoccus denitrificans, Escherichia coli, Escherichia coli MG1655, Shimwellia blattae ATCC 33430, Paracoccus denitrificans Pd1222 [Andreessen 2017]
- L-cysteine + alpha-ketomethiobutyrate -> 2-oxo-3-thiopropanoate + L-methionine; Trypanosoma brucei, Crithidia fasciculata [Berger 1996]
- L-glutamate + 2-oxo-4-phenylbutyrate <=> L-homophenylalanine + 2-oxoglutarate; Bacillus sp. (in: Bacteria), Bacillus sp. (in: Bacteria) T30 [Cho 2006b]
- L-glutamate + 4-hydroxyphenylpyruvate <=> 2-oxoglutarate + L-tyrosine; Candida albicans, Candida albicans ATCC MYA-2876 [Rzad 2018]
- L-glutamate + phenylglyoxylate <=> L-phenylglycine + 2-oxoglutarate; Bacillus sp. (in: Bacteria), Bacillus sp. (in: Bacteria) T30 [Cho 2006b]
- L-glutamate + phenylpyruvate <=> 2-oxoglutarate + L-phenylalanine; Candida albicans, Candida albicans ATCC MYA-2876 [Rzad 2018]
- L-glutamine + indole pyruvate -> 2-oxoglutamine + L-tryptophan (AAT I and II); Candida maltosa [Bode 1984]
- L-histidine + 2-oxoglutarate -> 3-(1H-imidazol-4-yl)-2-oxopropanoate + L-glutamate; Rhizobium leguminosarum, Klebsiella aerogenes, Pseudomonas stutzeri, Azospirillum brasilense, Gluconacetobacter diazotrophicus, Pseudomonas stutzeri A15 [Perez-Galdona 1992, Paris 1981, Pedraza 2004]
- L-histidine + 2-oxoglutarate -> 3-(1H-imidazol-4-yl)-2-oxopropanoate + L-glutamate (27.8% of activity with phenylalanine); Brevibacillus brevis [Kanda 1987]
- L-histidine + 2-oxoglutarate -> 3-(1H-imidazol-4-yl)-2-oxopropanoate + L-glutamate (28% of activity with L-tyrosine); Azospirillum brasilense [Soto-Urzua 1996]
- L-histidine + alpha-ketomethiobutyrate -> 3-(1H-imidazol-4-yl)-2-oxopropanoate + L-methionine; Crithidia fasciculata [Berger 1996]
- L-histidine + indole pyruvate -> 3-(1H-imidazol-4-yl)-2-oxopropanoate + L-tryptophan; Candida maltosa [Bode 1984]
- L-isoleucine + alpha-ketomethiobutyrate -> 3-methyl-2-oxo-pentanoate + L-methionine; Crithidia fasciculata [Berger 1996]
- L-kynurenine + 2-oxoglutarate <=> 4-(2-aminophenyl)-2,4-dioxobutanoate + L-glutamate (reaction of EC 2.6.1.7); Aspergillus fumigatus [Dindo 2018]
- L-leucine + 2-oxoglutarate -> 4-methyl-2-oxopentanoate + L-glutamate; Escherichia coli, Brevibacillus brevis, Lactococcus lactis [Powell 1978, Kanda 1987, Gao 1998]
- L-leucine + 2-oxoglutarate -> 4-methyl-2-oxopentanoate + L-glutamate (weak activity); Escherichia coli [Mavrides 1987]
- L-leucine + indole pyruvate -> 4-methyl-2-oxopentanoate + L-tryptophan; Candida maltosa [Bode 1984]
- L-lysine + alpha-ketomethiobutyrate -> 2-oxo-6-amino-hexanoate + L-methionine; Crithidia fasciculata [Berger 1996]
- L-methionine + 2-oxoglutarate -> 4-methylsulfanyl-2-oxobutanoate + L-glutamate; Escherichia coli, Brevibacterium linens, Lactococcus lactis [Powell 1978, Lee 1985, Gao 1998]
- L-methionine + 2-oxoglutarate -> 4-methylsulfanyl-2-oxobutanoate + L-glutamate (0.6% of activity with phenylalanine); Brevibacillus brevis [Kanda 1987]
- L-methionine + 2-oxoglutarate -> 4-methylsulfanyl-2-oxobutanoate + L-glutamate (weak activity); Escherichia coli [Mavrides 1987]
- L-methionine + indole pyruvate -> 4-methylsulfanyl-2-oxobutanoate + L-tryptophan (AAT I and II); Candida maltosa [Bode 1984]
- L-phenylalanine + 2-oxoadipate <=> phenylpyruvate + L-2-aminoadipate; Candida albicans [Rzad 2015]
- L-phenylalanine + 2-oxoglutarate -> phenylpyruvate + L-glutamate; Escherichia coli, Rhizobium leguminosarum, Methanococcus aeolicus, Thermococcus litoralis, Brevibacillus brevis, Klebsiella aerogenes, Flavobacterium sp., Bacillus subtilis, Vigna radiata, Lactococcus lactis, Pyrococcus horikoshii, Pseudomonas stutzeri, Azospirillum brasilense, Gluconacetobacter diazotrophicus, Pseudomonas stutzeri A15, Pyrococcus furiosus, Candida albicans, Candida albicans ATCC MYA-2876 [Mavrides 1975, Perez-Galdona 1992, Mavrides 1987, Andreotti 1994, Kanda 1987, Hayashi 1993, Kuramitsu 1985, Paris 1981, Beschle 1982, Mavrides 1978, Weigent 1976, Iwasaki 1994, Hayashi 1996, Simpson 1997, Gao 1998, Rijnen 1999, Matsui 2000, Pedraza 2004, Andreotti 1995, Rzad 2015]
- L-phenylalanine + 2-oxoglutarate -> phenylpyruvate + L-glutamate (best substrate of AroAT II); Pyrococcus furiosus [Ward 2002]
- L-phenylalanine + 2-oxoglutarate -> phenylpyruvate + L-glutamate (completely inactive with D-isomers of aromatic amino acids); Brevibacterium linens, Brevibacterium linens 47, Candida maltosa [Lee 1985, Bode 1984]
- L-phenylalanine + 2-oxoglutarate -> phenylpyruvate + L-glutamate (specificities of isoenzymes: AAT I, AAT II, AAT III); Candida maltosa [Bode 1984]
- L-phenylalanine + 2-oxoglutarate -> phenylpyruvate + L-glutamate (very low activity with L-aspartate, L-valine and L-isoleucine); Azospirillum brasilense [Soto-Urzua 1996]
- L-phenylalanine + 2-oxoglutarate <=> phenylpyruvate + L-glutamate; Escherichia coli, Pyrococcus furiosus, Candida albicans, Candida albicans ATCC MYA-2876 [Powell 1978, Andreotti 1994, Rzad 2015]
- L-phenylalanine + 2-oxoglutarate <=> phenylpyruvate + L-glutamate (best amino acid substrate, specific for 2-oxoglutarate, little or no activity with glyoxylate, pyruvate, 2-oxo-4-methylthiobutyrate and alpha-ketoadipate); Rattus norvegicus [Noguchi 1987]
- L-phenylalanine + 2-oxoglutarate <=> phenylpyruvate + L-glutamate (enzyme also reacts with 2-aminooctanoate and 2-aminoheptanoate); Paracoccus denitrificans [Oue 1997]
- L-phenylalanine + 2-oxoglutarate <=> phenylpyruvate + L-glutamate (specificities of isoenzymes AT-I and AT-II); [Brevibacterium] flavum, Corynebacterium glutamicum, Corynebacterium ammoniagenes [Fazel 1979]
- L-phenylalanine + 2-oxoglutarate <=> phenylpyruvate + L-glutamate (various combinations of keto acids and amino acids); [Brevibacterium] flavum, Corynebacterium glutamicum, Corynebacterium ammoniagenes [Fazel 1979]
- L-phenylalanine + glyoxylate <=> phenylpyruvate + glycine; Candida albicans, Candida albicans ATCC MYA-2876 [Rzad 2015]

References:
[Iraqui 1998] Iraqui, I.; Vissers, S.; Cartiaux, M.; Urrestarazu, A. Characterisation of Saccharomyces cerevisiae ARO8 and ARO9 genes encoding aromatic aminotransferases I and II reveals a new aminotransferase subfamily (1998), Mol. Gen. Genet., 257, 238-248.
[Mavrides 1975] Mavrides, C.; Orr, W. Multispecific aspartate and aromatic amino acid aminotransferases in Escherichia coli (1975), J. Biol. Chem., 250, 4128-4133.
[Perez-Galdona 1992] Perez-Galdona, R.; Corzo, J.; Leon-Barrios, M.A.; Gutierrez-Navarro, A.M. Characterization of an aromatic amino acid aminotransferase from Rhizobium leguminosarum biovar trifolii (1992), Biochimie, 74, 539-544.
[Mavrides 1987] Mavrides, C. Transamination of aromatic amino acids in Escherichia coli (1987), Methods Enzymol., 142, 253-267.
[Noguchi 1987] Noguchi, T. Aromatic-amino-acid aminotransferase from small intestine (1987), Methods Enzymol., 142, 267-273.
[Powell 1978] Powell, J.T.; Morrison, J.F. The purification and properties of the aspartate aminotransferase and aromatic-amino-acid aminotransferase from Escherichia coli (1978), Eur. J. Biochem., 87, 391-400.
[Andreotti 1994] Andreotti, G.; Cubellis, M.V.; Nitti, G.; Sannia, G.; Mai, X.; Marino, G.; Adams, M.W.W. Characterization of aromatic aminotransferases from the hyperthermophilic archaeon Thermococcus litoralis (1994), Eur. J. Biochem., 220, 543-549.
[Lee 1985] Lee, C.W.; Desmazeaud, M.J. Partial purification and some properties of an aromatic-amino-acid and an aspartate aminotransferase in Brevibacterium linens 47 (1985), J. Gen. Microbiol., 131, 459-467.
[Kanda 1987] Kanda, M.; Hori, K.; Kurotsu, T.; Miura, S.; Saito, Y. Purification and properties of the aromatic amino acid aminotransferase from gramicidin S-producing Bacillus brevis (1987), J. Biochem., 101, 871-878.
[Hayashi 1993] Hayashi, H.; Inoue, K.; Nagata, T.; Kuramitsu, S.; Kagamiyama, H. Escherichia coli aromatic amino acid aminotransferase: characterization and comparison with aspartate aminotransferase (1993), Biochemistry, 32, 12229-12239.
[Kuramitsu 1985] Kuramitsu, S.; Inoue, K.; Ogawa, H.; Kagamiyama, H. Aromatic amino acid aminotransferase of Escherichia coli: nucleotide sequence of the tyrB gene (1985), Biochem. Biophys. Res. Commun., 133, 134-139.
[Fazel 1979] Fazel, A.M.; Jensen, R.A. Aromatic aminotransferases in coryneform bacteria (1979), J. Bacteriol., 140, 580-587.
[Paris 1981] Paris, C.G.; Magasanik, B. Purification and properties of aromatic amino acid aminotransferase from Klebsiella aerogenes (1981), J. Bacteriol., 145, 266-271.
[Beschle 1982] Beschle, H.G.; Süssmuth, R.; Lingens, F. Properties of aromatic-amino-acid aminotransferases from two chloramphenicol-resistant Flavobacteria (1982), Hoppe-Seyler's Z. Physiol. Chem., 363, 1365-1375.
[Nakamura 1973] Nakamura, J.; Noguchi, T.; Kido, R. Aromatic amino acid transaminase in rat intestine (1973), Biochem. J., 135, 815-818.
[Bode 1984] Bode, R.; Birnbaum, D. Charakterisierung von drei aromatischen Aminotransferasen aus Candida maltosa (1984), Z. Allg. Mikrobiol., 24, 67-75.
[Mavrides 1978] Mavrides, C.; Comberton, M. Aminotransferases for aromatic amino acids and aspartate in Bacillus subtilis (1978), Biochim. Biophys. Acta, 524, 60-67.
[Weigent 1976] Weigent, D.A.; Nester, E.W. Purification and properties of two aromatic aminotransferases in Bacillus subtilis (1976), J. Biol. Chem., 251, 6974-6980.
[Xing 1974] Xing, R.; Whitman, W.B. Characterization of amino acid aminotransferases of Methanococcus aeolicus (1974), J. Bacteriol., 174, 541-548.
[Iwasaki 1994] Iwasaki, M.; Hayashi, H.; Kagamiyama, H. Protonation state of the active-site Schiff base of aromatic amino acid aminotransferase: modulation by binding of ligands and implications for its role in catalysis (1994), J. Biochem., 115, 156-161.
[Hayashi 1996] Hayashi, H.; Inoue, K.; Mizuguchi, H.; Kagamiyama, H. Analysis of the substrate-recognition mode of aromatic amino acid aminotransferase by combined use of quasisubstrates and site-directed mutagenesis: systematic hydroxy-group addition/deletion studies to probe the enzyme-substrate interactions (1996), Biochemistry, 35, 6754-6761.
[Berger 1996] Berger, B.J.; Dai, W.W.; Wang, H.; Stark, R.E.; Cerami, A. Aromatic amino acid transamination and methionine recycling in trypanosomatids (1996), Proc. Natl. Acad. Sci. USA, 93, 4126-4130.
[Soto-Urzua 1996] Soto-Urzua, L.; Xochinua-Corona, Y.G.; Flores-Encarnacion, M.; Baca, B.E. Purification and properties of aromatic amino acid aminotransferases from Azospirillum brasilense UAP 14 strain (1996), Can. J. Microbiol., 42, 294-298.
[Simpson 1997] Simpson, R.M.; Nonhebel, H.M.; Christie, D.L. Partial purification and characterization of an aromatic amino acid aminotransferase from mung bean (1997), Planta, 201, 71-77.
[Oue 1997] Oue, S.; Okamoto, A.; Nakai, Y.; Nakahira, M.; Shibatani, T.; Hayashi, H.; Kagamiyama, H. Paracoccus denitrificans aromatic amino acid aminotransferase: a model enzyme for the study of dual substrate recognition mechanism (1997), J. Biochem., 121, 161-171.
[Gao 1998] Gao, S.; Steele, J.L. Purification and characterization of oligomeric species of an aromatic amino acid aminotransferase from Lactococcus lactis subsp. lactis S3 (1998), J. Food Biochem., 22, 197-211.
[Okamoto 1998] Okamoto, A.; Nakai, Y.; Hayashi, H.; Hirotsu, K.; Kagamiyama, H. Crystal structures of Paracoccus denitrificans aromatic amino acid aminotransferase: a substrate recognition site constructed by rearrangement of hydrogen bond network (1998), J. Mol. Biol., 280, 443-461.
[Okamoto 1999] Okamoto, A.; Ishii, S.; Hirotsu, K.; Kagamiyama, H. The active site of Paracoccus denitrificans aromatic amino acid aminotransferase has contrary properties: flexibility and rigidity (1999), Biochemistry, 38, 1176-1184.
[Rijnen 1999] Rijnen, L.; Bonneau, S.; Yvon, M. Genetic characterization of the major lactococcal aromatic aminotransferase and its involvement in conversion of amino acids to aroma compounds (1999), Appl. Environ. Microbiol., 65, 4873-4880.
[Islam 2000] Islam, M.M.; Hayashi, H.; Mizuguchi, H.; Kagamiyama, H. The substrate activation process in the catalytic reaction of Escherichia coli aromatic amino acid aminotransferase (2000), Biochemistry, 39, 15418-15428.
[Matsui 2000] Matsui, I.; Matsui, E.; Sakai, Y.; Kikuchi, H.; Kawarabayasi, Y.; Ura, H.; Kawaguchi, S.I.; Kuramitsu, S.; Harata, K. The molecular structure of hyperthermostable aromatic aminotransferase with novel substrate specificity from Pyrococcus horikoshii (2000), J. Biol. Chem., 275, 4871-4879.
[Ward 2002] Ward, D.E.; De Vos, W.M.; Van der Oost, J. Molecular analysis of the role of two aromatic aminotransferases and a broad-specificity aspartate aminotransferase in the aromatic amino acid metabolism of Pyrococcus furiosus (2002), Archaea, 1, 133-141.
[Cho 2003] Cho, B.K.; Seo, J.H.; Kang, T.W.; Kim, B.G. Asymmetric synthesis of L-homophenylalanine by equilibrium-shift using recombinant aromatic L-amino acid transaminase (2003), Biotechnol. Bioeng., 83, 226-234.
[Chambellon 2003] Chambellon, E.; Yvon, M. CodY-regulated aminotransferases AraT and BcaT play a major role in the growth of Lactococcus lactis in milk by regulating the intracellular pool of amino acids (2003), Appl. Environ. Microbiol., 69, 3061-3068.
[Pedraza 2004] Pedraza, R.O.; Ramirez-Mata, A.; Xiqui, M.L.; Baca, B.E. Aromatic amino acid aminotransferase activity and indole-3-acetic acid production by associative nitrogen-fixing bacteria (2004), FEMS Microbiol. Lett., 233, 15-21.
[Rijnen 2003] Rijnen, L.; Yvon, M.; van Kranenburg, R.; Courtin, P.; Verheul, A.; Chambellon, E.; Smit, G. Lactococcal aminotransferases AraT and BcaT are key enzymes for the formation of aroma compounds from amino acids in cheese (2003), Int. Dairy J., 13, 805-812.
[Whitaker 1982] Whitaker, R.J.; Gaines, C.G.; Jensen, R.A. A multispecific quintet of aromatic aminotransferases that overlap different biochemical pathways in Pseudomonas aeruginosa (1982), J. Biol. Chem., 257, 13550-13556.
[Cho 2006a] Cho, B.K.; Seo, J.H.; Kang, T.J.; Kim, J.; Park, H.Y.; Lee, B.S.; Kim, B.G. Engineering aromatic L-amino acid transaminase for the asymmetric synthesis of constrained analogs of L-phenylalanine (2006), Biotechnol. Bioeng., 94, 842-850.
[Cho 2006b] Cho, B.; Seo, J.; Kim, J.; Lee, C.; Kim, B. Asymmetric synthesis of unnatural L-amino acids using thermophilic aromatic L-amino acid transaminase (2006), Biotechnol. Bioprocess Eng., 11, 299-305.
[Fadnavis 2006] Fadnavis, N.W.; Seo, S.; Seo, J.; Kim, B. Asymmetric synthesis of nonproteinogenic amino acids with L-amino acid transaminase: Synthesis of (2S)-2-amino-4-oxo-4-phenylbutyric and (3E,2S)-2-amino-4-phenylbutenoic acid (2006), Tetrahedron, 17, 2199-2202.
[Sergeeva 2007] Sergeeva, E.; Hirkala, D.L.; Nelson, L.M. Production of indole-3-acetic acid, aromatic amino acid aminotransferase activities and plant growth promotion by Pantoea agglomerans rhizosphere isolates (2007), Plant Soil, 297, 1-13.
[Chen 2009] Chen, H.; Huang, H.; Li, X.; Tong, S.; Niu, L.; Teng, M. Crystallization and preliminary X-ray diffraction analysis of ARO9, an aromatic aminotransferase from Saccharomyces cerevisiae (2009), Protein Pept. Lett., 16, 450-453.
[Andreotti 1995] Andreotti, G.; Cubellis, M.V.; Nitti, G.; Sannia, G.; Mai, X.; Adams, M.W.; Marino, G. An extremely thermostable aromatic aminotransferase from the hyperthermophilic archaeon Pyrococcus furiosus (1995), Biochim. Biophys. Acta, 1247, 90-96.
[Hirata 2012] Hirata, H.; Ohnishi, T.; Ishida, H.; Tomida, K.; Sakai, M.; Hara, M.; Watanabe, N. Functional characterization of aromatic amino acid aminotransferase involved in 2-phenylethanol biosynthesis in isolated rose petal protoplasts (2012), J. Plant Physiol., 169, 444-451.
[Castro-Guerrero 2012] Castro-Guerrero, J.; Romero, A.; Aguilar, J.; Xiqui, M.; Sandoval, J.; Baca, B. The hisC1 gene, encoding aromatic amino acid aminotransferase-1 in Azospirillum brasilense Sp7, expressed in wheat (2012), Plant Soil, 356, 139-150.
[Rzad 2015] Rzad, K.; Gabriel, I. Characterization of two aminotransferases from Candida albicans (2015), Acta Biochim. Pol., 62, 903-912.
[Szkop 2013] Szkop, M.; Bielawski, W. TyrB-2 and phhC genes of Pseudomonas putida encode aromatic amino acid aminotransferase isozymes: Evidence at the protein level (2013), Amino Acids, 45, 351-358.
[Pieck 2015] Pieck, M.; Yuan, Y.; Godfrey, J.; Fisher, C.; Zolj, S.; Vaughan, D.; Thomas, N.; Wu, C.; Ramos, J.; Lee, N.; Normanly, J.; Celenza, J.L. Auxin and tryptophan homeostasis are facilitated by the ISS1/VAS1 aromatic aminotransferase in Arabidopsis (2015), Genetics, 201, 185-199.
[Kulkarni 2013] Kulkarni, G.B.; Nayak, A.S.; Sajjan, S.S.; Oblesha, A.; Karegoudar, T.B. Indole-3-acetic acid biosynthetic pathway and aromatic amino acid aminotransferase activities in Pantoea dispersa strain GPK (2013), Lett. Appl. Microbiol., 56, 340-347.
[Romagnoli 2015] Romagnoli, G.; Knijnenburg, T.A.; Liti, G.; Louis, E.J.; Pronk, J.T.; Daran, J.M. Deletion of the Saccharomyces cerevisiae ARO8 gene, encoding an aromatic amino acid transaminase, enhances phenylethanol production from glucose (2015), Yeast, 32, 29-45.
[Ura 2001] Ura, H.; Harata, K.; Matsui, I.; Kuramitsu, S. Temperature dependence of the enzyme-substrate recognition mechanism (2001), J. Biochem., 129, 173-178 .
[Cong 2019] Cong, X.; Li, X.; Li, S. Crystal structure of the aromatic-amino-acid aminotransferase from Streptococcus mutans (2019), Acta Crystallogr. Sect. F, 75, 141-146 .
[Andreessen 2017] Andreessen, C.; Gerlt, V.; Steinbuechel, A. Conversion of cysteine to 3-mercaptopyruvic acid by bacterial aminotransferases (2017), Enzyme Microb. Technol., 99, 38-48 .
[Dindo 2018] Dindo, M.; Costanzi, E.; Pieroni, M.; Costantini, C.; Annunziato, G.; Bruno, A.; Keller, N.P.; Romani, L.; Zelante, T.; Cellini, B. Biochemical characterization of Aspergillus fumigatus AroH, a putative aromatic amino acid aminotransferase (2018), Front. Mol. Biosci., 5, 104 .
[Rzad 2018] Rzad, K.; Milewski, S.; Gabriel, I. Versatility of putative aromatic aminotransferases from Candida albicans (2018), Fungal Genet. Biol., 110, 26-37 .